Scnn1b (sodium channel, nonvoltage-gated 1 beta)
Mus musculus, PhosphoSitePlus regulatory sites

Protein type: Channel, sodium; Membrane protein, integral; Membrane protein, multi-pass; Transporter, ion channel; UBIQUITIN LIGASE
UniProt: Q9WU38

Modified sites with a known effect (1):
- T613 phosphorylation: QTLPIPGtPPPNYDS | function: activity, inhibited | note: T613A mutation causes a reduced inhibitory response of EGF on reduction of short circuit current.  Most likely a change in open probability. | PMID 17724164
